Pathway figure: Differences in the carbon flux distribution in oleaginous rhodococci under nitrogen-rich and nitrogen-poor (TAG accumulation) conditions
Paper: Insights into the Metabolism of Oleaginous Rhodococcus spp. Héctor M. Alvarez, et al. Appl Environ Microbiol. 2019 Sep 15;85(18):e00498-19. PMC6715851, F2
Possible Homo sapiens genes, matched automatically to the figure's text: FAS, CRP, NONO

Caption: Differences in the carbon flux distribution in oleaginous rhodococci under nitrogen-rich and nitrogen-poor (TAG accumulation) conditions. The network representation integrates changes of carbon flux predicted from results of diverse studies (transcriptomes, proteomes, gene mutagenesis, and gene overexpression experiments, enzymatic activity measurements, and 13C isotope fractionation approaches) in R. jostii RHA1 and R. opacus PD630 as models of oleaginous rhodococci. Arrows indicate the physiological directions of reactions. The intensity of the metabolic flow is represented by the thickness of the black arrows. Metabolic pathways are shown in boxes, and the occurrence of a higher or lower predominance is represented by combining the box and the font sizes. Thick violet arrows represent signal inputs or effectors of regulatory proteins. Thin violet arrows represent activation of reactions and/or pathways by regulatory proteins. Abbreviations: EMP, Embden-Meyerhof-Parnas pathway; MM-CoA, methyl malonyl-CoA; DHAP, dihydroxyacetone phosphate; PEP, phosphoenolpyruvate; G3P, glycerol 3-phosphate; TAG, triacylglycerols; PolyP, polyphosphate; MA, mycolic acids; PL, phospholipids; CRP, cAMP receptor protein.
